A lipid-related gene of Arabidopsis thaliana (LIPID MAPS Proteome Database).

GO function: peptidase activity (IEA)
Domains: Bifunctional inhibitor/plant lipid transfer protein/seed storage helical domain; Hydrophobic seed protein

Together, these records describe AT4G22470, protease inhibitor/seed storage/lipid transfer protein (LTP) family protein (Arabidopsis thaliana).